Possible Homo sapiens genes, matched automatically to the figure's text: FAS, CASP8, CASP3, XIAP, CASP6

Caption: Schematic representation of the Fas pathway used in the mechanistic model. Molecules in blue are directly involved in Fas signalling; molecules in red are inhibitors of the pathway; intermediate reaction complexes are in black. The triggering molecule, FasL, is shaded in green. The output molecule is shaded in blue. Two green coloured reaction arrows represent transport type reactions. Numbers on the arrow indicate the corresponding reactions in electronic supplementary material.
Paper: Integrated mechanistic and data-driven modelling for multivariate analysis of signalling pathways. Fei Hua, et al. J R Soc Interface. 2006 Aug 22;3(9):515-526. PMC1664647, Figure 1
Pathway figure: Schematic representation of the Fas pathway used in the mechanistic model
